Transport systems of one family in the Transporter Classification Database ().

Protein: YP_009841968.1

Protein: YP_009147594.1

Protein: YP_009948995.1

This is Family 1.M.24 (TC 1.M.24).